Glucuronic Acid
Homo sapiens, Comparative Toxicogenomics Database, MeSH D020723

Interactions in context:
- AKR1A1 protein results in increased reduction of Glucuronic Acid (PMID 10510318)
